MNXR165839: glycine dehydrogenase (cytochrome)

Reaction: 2 Fe(II)-[cytochrome c] + glyoxylate + NH4(+) = 2 Fe(III)-[cytochrome c] + glycine + H2O
Not balanced or not checked.
Compounds:
- Fe(II)-[cytochrome c] (MNXM1090057; rheaG:10350)
- glyoxylate (MNXM69; chebi:36655), C2HO3, charge -1, SMILES O=CC(=O)[O-]
- NH4(+) (MNXM729302; chebi:28938), H4N, charge 1, SMILES [H][N+]([H])([H])[H]
- Fe(III)-[cytochrome c] (MNXM1090881; rheaG:14399)
- glycine (MNXM29; chebi:57305), C2H5NO2, charge 0, SMILES [NH3+]CC(=O)[O-]
- H2O (WATER; mnx:WATER), H2O, charge 0, SMILES [H]O[H]
EC numbers: 1.4.2.1 (glycine dehydrogenase (cytochrome))

The same reaction in each source database:
- Rhea 16909: 2 Fe(III)-[cytochrome c] + glycine + H2O = 2 Fe(II)-[cytochrome c] + glyoxylate + NH4(+) + 2 H(+)
